Possible Homo sapiens genes, matched automatically to the figure's text: CASP14, IRAK1, NFKB1, NFKB2, REL, RELA, RELB, IL6

Caption: A potential mechanism contributing to the hUMSC-Exos-induced decrease in microglia-mediated neuroinflammation after ischemic stroke. After injection of hUMSC-Exos into the tail vein of the murine ischemic stroke model, they traversed the blood-brain barrier and were internalized by microglia at the site of cerebral injury. Exosomal miR-146a-5p may decrease microglia-mediated neuroinflammation by suppressing the IRAK1/TRAF6 signaling pathway.
Paper: Human umbilical cord mesenchymal stem cell-derived exosomal miR-146a-5p reduces microglial-mediated neuroinflammation via suppression of the IRAK1/TRAF6 signaling pathway after ischemic stroke. Zhongfei Zhang, et al. Aging (Albany NY). 2021 Jan 31;13(2):3060-3079. PMC7880318, Figure 7
Pathway figure: Potential mechanism contributing to the hUMSC-Exos-induced decrease in microglia-mediated neuroinflammation after ischemic stroke
